Pathway figure: Looking in the miR-ror: TGFB–mediated activation of NFKB in glioma
Paper: Looking in the miR-ror: TGF-β–mediated activation of NF-κB in glioma . Christine E. Eyler, et al. J Clin Invest. 2012 Oct 1;122(10):3473-3475. PMC3461933, F1
Automatic matches of the figure's words to Homo sapiens gene names (unchecked): EGFR, SOX2, ID1, LIF, PDGFB, EGF, NFKBIA

Caption: TGF-β signaling is dysregulated on several levels in cancers, including glioblastoma, and mediates many systemic (immunosuppressive and angiogenic) and cellular effects. In contrast to other cancers, the canonical TGF-β pathway (ligand receptor/Smad mediators) is not commonly mutated in glioblastomas. However, modifiers of TGF-β signaling (e.g., FOXO, FOXG1, BF1, and USP15) and interaction with other pathways lead to a shift from primarily tumor-suppressive effects (e.g., antiproliferation) to oncogenesis. Targeting the interactions between TGF-β and NF-κB signaling may offer therapeutic options. Amplification of EGFR, an NF-κB activator, and mutation of NFKBIA (a NF-κB inhibitor) are mutually exclusive and may inform the effects of two miRs that regulate NF-κB activity, miR-182 and miR-30e*. The role of TGF-β and its relationship to other signaling pathways in gliomas contradicts the growth-suppressive effects and alternative signaling effects of TGF-β in noncancerous cells, such as astrocytes.
